Pathway: Antibiotic biosynthesis
Organism: Streptomyces collinus

Class: Antibiotic biosynthesis

Member: 1-cyclohexenylcarbonyl-CoA reductase, gene chcA, UniProt P95727, EC 1.3.1.120
  (3R,4R)-3,4-dihydroxycyclohexa-1,5-diene-1-carbonyl-CoA + NADPH + H(+) => (4R,5R)-4,5-dihydroxycyclohex-2-ene-1-carbonyl-CoA + NADP(+) [RHEA:61576] PMID:8955309
  (5S)-5-hydroxycyclohex-1-ene-1-carbonyl-CoA + NADPH + H(+) => (3S)-3-hydroxycyclohexane-1-carbonyl-CoA + NADP(+) [RHEA:61580] PMID:8955309
  cyclohex-1-ene-1-carbonyl-CoA + NADPH + H(+) => cyclohexane-1-carbonyl-CoA + NADP(+) [RHEA:59988] PMID:10973220, PMID:1597409, PMID:8955309
  Regulation: Inhibited by the thiol inhibitors p-chloromercuribenzoate, N-ethylmaleimide and iodoacetamide. Also inhibited by various divalent cations.
  Function: Involved in the biosynthesis of the antifungal antibiotic ansatrienin A (mycotrienin I) (PubMed:1597409, PubMed:8955309). Catalyzes three of the reductive steps involved in the formation of the cyclohexanecarboxylic acid (CHC) moiety of ansatrienin from shikimic acid (PubMed:8955309). Can use 3,4-dihydroxycyclohexa-1,5-diene-1-carbonyl-CoA, 5-hydroxycyclohex-1-ene-1-carbonyl-CoA and cyclohex-1-ene-1-carbonyl-CoA as substrates (PubMed:10973220, PubMed:1597409, PubMed:8955309).
  Evidence for the pathway: experimental (PMID:8955309, PMID:10103039)
